Enzyme: MAPK7 (mitogen-activated protein kinase 7)
Species: Homo sapiens
Database: iPTMnet

Substrates (phosphorylation sites) (13):
- ETS1 (ETS proto-oncogene 1, transcription factor): T38 (HPRD); T38 (neXtProt); T38 (SIGNOR); PMID 11948414, 12048211
- FOS (Fos proto-oncogene, AP-1 transcription factor subunit): S32 (neXtProt); T232 (neXtProt); PMID 17018293
- GJA1 (gap junction protein alpha 1): S255 (HPRD); S282 (HPRD); S255 (neXtProt); S255 (SIGNOR); PMID 12637502, 19664994, 8631994, 9535909, 9535905
- MAP2K5 (mitogen-activated protein kinase kinase 5): S129 (neXtProt); S137 (neXtProt); S142 (neXtProt); S149 (neXtProt); S129 (SIGNOR); S137 (SIGNOR); S142 (SIGNOR); S149 (SIGNOR); PMID 12628002
- MAPK7 (mitogen-activated protein kinase 7): S421 (neXtProt); S433 (neXtProt); S496 (neXtProt); S731 (neXtProt); T28 (neXtProt); T733 (neXtProt); S567 (SIGNOR); S731 (SIGNOR); S803 (SIGNOR); T733 (SIGNOR); PMID 12628002, 20667468
- MEF2A (myocyte enhancer factor 2A): S347 (HPRD); T304 (HPRD); T311 (HPRD); S355 (neXtProt); T312 (neXtProt); T319 (neXtProt); S355 (SIGNOR); T312 (SIGNOR); T319 (SIGNOR); S355 (UniProt); T312 (UniProt); T319 (UniProt); PMID 10849446, 9858528, 10330143
- MEF2C (myocyte enhancer factor 2C): S387 (HPRD); S387 (neXtProt); S387 (SIGNOR); S419 (UniProt); PMID 9384584, 9069290
- MEF2D (myocyte enhancer factor 2D): S180 (HPRD); S180 (neXtProt); S180 (SIGNOR); S180 (UniProt); PMID 10849446, 18669648, 18691976, 18767875, 20068231
- NEUROG1 (neurogenin 1): S178 (neXtProt); S201 (neXtProt); PMID 19365559
- NFATC4 (nuclear factor of activated T cells 4): S168 (neXtProt); S170 (neXtProt); S168 (UniProt); S170 (UniProt); PMID 18347059, 11997522
- PML (PML nuclear body scaffold): S403 (neXtProt); T409 (neXtProt); S403 (UniProt); PMID 20832753, 17081983
- RXRA (retinoid X receptor alpha): S260 (HPRD); T82 (HPRD); PMID 12048211
- SGK1 (serum/glucocorticoid regulated kinase 1): S78 (HPRD); S78 (neXtProt); S78 (SIGNOR); S78 (UniProt); PMID 11254654, 18691976
